1-deoxy-D-xylulose 5-phosphate biosynthesis in Pectobacterium atrosepticum (strain SCRI 1043 / ATCC BAA-672) (Erwinia carotovora subsp. atroseptica)

Class: Metabolic intermediate biosynthesis

Sub-pathway: 1-deoxy-D-xylulose 5-phosphate from D-glyceraldehyde 3-phosphate and pyruvate
Step 1 of 1: 1-deoxy-D-xylulose-5-phosphate synthase, gene dxs (ECA1131), UniProt Q6D844, EC 2.2.1.7
  D-glyceraldehyde 3-phosphate + pyruvate + H(+) = 1-deoxy-D-xylulose 5-phosphate + CO2 [RHEA:12605]
  Cofactors: Mg(2+), thiamine diphosphate
  Function: Catalyzes the acyloin condensation reaction between C atoms 2 and 3 of pyruvate and glyceraldehyde 3-phosphate to yield 1-deoxy-D-xylulose-5-phosphate (DXP).
  Evidence for the pathway: by sequence model
